The Auxin Efflux Carrier (AEC) Family (TC 2.A.69)

Transporter Classification Database family. Class 2: Electrochemical Potential-driven Transporters; subclass 2.A: Porters (uniporters, symporters, antiporters). Superfamily: BART Superfamily. 32 transport systems.

2.A.69.1.1  Auxin efflux carrier, PIN-FORMED1 (PIN1) (Reinhardt et al., 2003; Carraro et al. 2012). Catalyzes auxin efflux without the participation of any other protein (Petrasek et al., 2006). PIN1 determines the direction of intercellular auxin flow (Wang et al. 2014). It consists of two TMS bundles, each of 5 TMSs at the N-terminus and the C-terminus of the protein (Nodzyński et al. 2016), confirming previous bioinformatic predictions (Mansour et al. 2007). Arabidopsis VASCULATURE COMPLEXITY AND CONNECTIVITY (VCC) (TC# 8.A.175) is a plant-specific transmembrane protein that controls the development of veins in cotyledons. Yanagisawa et al. 2021 showed that the expression and localization of PIN1 is altered in vcc developing cotyledons, and that overexpression of PIN1-GFP partially rescues vascular defects of vcc mutants. Genetic analyses suggested that VCC and PINOID (PID), a kinase that regulates PIN1 polarity, are both required for PIN1-mediated control of vasculature development. VCC expression is upregulated by auxin, likely as part of a positive feedback loop for the progression of vascular development. VCC and PIN1 localized to the plasma membrane in pre-procambial cells but were actively redirected to vacuoles in procambial cells for degradation. In the vcc mutant, PIN1 failed to properly polarize in pre-procambial cells during the formation of basal strands, and instead, it was prematurely degraded in vacuoles. VCC plays a role in the localization and stability of PIN1, which is crucial for the transition of pre-procambial cells into procambial cells that are involved in the formation of basal lateral strands in embryonic cotyledons (Yanagisawa et al. 2021). Three inward-facing conformational structures of Arabidopsis thaliana PIN1: the apo state, bound to the natural auxin indole-3-acetic acid (IAA), and in complex with the polar auxin transport inhibitor N-1-naphthylphthalamic acid (NPA) have been solved (Yang et al. 2022). The transmembrane domain of PIN1 shares a conserved NhaA fold. In the substrate-bound structure, IAA is coordinated by both hydrophobic stacking and hydrogen bonding. NPA competes with IAA for the same site in an intracellular pocket, but with a much higher affinity (Yang et al. 2022). PIN-FORMED is required for shoot phototropism/gravitropism and facilitates meristem formation in Marchantia polymorpha (Fisher et al. 2023). Phytopathogens causes worldwide crop losses. Parmagnani et al. 2023 showed that microbial volatile organic compound (mVOC; 1-nonanol and 1-dodecanol) profile of Erwinia amylovora, enhances A. thaliana shoot and root growth. E. amylovora mVOCs triggered early signaling events including plasma transmembrane potential Vm depolarization, cytosolic Ca2+ fluctuations, K+-gated channel activity, and reactive oxygen species (ROS) and nitric oxide (NO) bursts from a few minutes to 16 h upon exposure. These early events were followed by the modulation of the expression of genes involved in plant growth and defense responses as well as responses to phytohormones, including abscisic acid, gibberellin, and auxin (including via the efflux carriers PIN1 and PIN3). A unique mutation in PIN-FORMED1 has been identified, and a genetic pathway for reduced sensitivity of Arabidopsis roots to N-1-naphthylphthalamic acid has been proposed (Huang et al. 2023). Transport of phenoxyacetic acid herbicides by PIN-FORMED auxin transporters has been reported (Schulz et al. 2025).
  Example: PIN1 of Arabidopsis thaliana [Plants]
  Substrates: auxin
  Protein: PIN1 (Q9C6B8) - Auxin efflux carrier component 1 - Arabidopsis thaliana (Mouse-ear cress) - 10 TMS - Membrane / Multi-pass membrane protein
  PMIDs: 9856939, 11130712, 14593172, 10514379, 11574889, 14614497, 14651850, 17317660
  Pfam: PF03547

2.A.69.1.2  Auxin transporter, ethylene-insensitive root 1 (EIR1) auxin:H+ symporter Plants EIR1 of Arabidopsis thaliana
  Substrates: auxin
  Protein: PIN2 (Q9LU77) - Auxin efflux carrier component 2 - Arabidopsis thaliana (Mouse-ear cress) - 10 TMS - Membrane / Multi-pass membrane protein
  PMIDs: 9679062, 9844024, 9871369, 9843496, 10718197, 14593172
  Pfam: PF03547

2.A.69.1.3  Auxin efflux carrier, PIN7 (promotes embryonic axis formation) (Friml et al., 2003)PlantsPIN7 of Arabidopsis thaliana (NP_849923)
  Substrates: auxin
  Protein: PIN7 (Q940Y5) - Auxin efflux carrier component 7 - Arabidopsis thaliana (Mouse-ear cress) - 10 TMS - Membrane / Multi-pass membrane protein
  PMIDs: 11130712, 14593172, 14614497, 19376835
  Pfam: PF03547

2.A.69.1.4  Auxin efflux facilitator PIN3: functions in auxin redistribution through the root cap in response to the gravity sensors, ARL2 (Q6XL73) and ARG1 (Q9ZSY2). Both ARG1 and ARL2 are DnaJ homologues and show regions homologous to translocation proteins, NPL1 and Sec63 (3.A.5.8.1 and 3.A.5.9.1, respectively). Cryo-EM structures of AtPIN3 in the apo state and in complex with its substrate indole-3-acetic acid (IAA) and the inhibitor N-1-naphthylphthalamic acid (NPA) at 2.6-3.0 Å resolution have been determined (Su et al. 2022). AtPIN3 exists as a homodimer, with TMSs 1, 2, and 7 in the scaffold domain involved in dimerization. The dimeric AtPIN3 forms a large, joint extracellular-facing cavity at the dimer interface while each subunit adopts an inward-facing conformation. The structural basis for the recognition of IAA and NPA were revealed and elucidated the molecular mechanism of NPA inhibition. The AtPIN3 structures support an elevator-like model for the transport of auxin, whereby the transport domains undergo up-down rigid-body motions and the dimerized scaffold domains remain static (Su et al. 2022). CslPIN3 is involved in the regulation of root growth and development as well as auxin accumulation in tea plants (Hu et al. 2023).
  Example: PIN3 of Arabidopsis thaliana (Q9S7Z8). [Plants]
  Substrates: auxin
  Protein: PIN3 (Q9S7Z8) - Auxin efflux carrier component 3 - Arabidopsis thaliana (Mouse-ear cress) - 10 TMS - Membrane / Multi-pass membrane protein
  PMIDs: 11845211, 11130712, 14593172, 14614497, 19376835
  Pfam: PF03547

2.A.69.1.5  Auxin efflux carrier #10, PIN10/SLM1 (important for development; orthologous to A. thaliana PIN1 (Zhou et al., 2011)).
  Example: PIN10 of Medicago truncatula (Q673E5) [Plants]
  Substrates: auxin
  Protein: Q673E5 - Auxin efflux carrier component - Medicago truncatula (Barrel medic) - 10 TMS
  PMIDs: 15375694, 22089132
  Pfam: PF03547

2.A.69.1.6  Putative auxin efflux carrier component 8 (AtPIN8)PlantsPIN8 of Arabidopsis thaliana
  Substrates: auxin
  Protein: PIN5 (Q9FFD0) - Auxin efflux carrier component 5 - Arabidopsis thaliana (Mouse-ear cress) - 10 TMS - Membrane / Multi-pass membrane protein
  PMIDs: 9330910
  Pfam: PF03547

2.A.69.1.7  Auxin efflux carrier, PIN5. Regulates auxin homeostasis and metabolism. Mediates auxin transport across the endoplasmic reticular membrane, for the cytosol to the ER lumen (Mravec et al. 2009).
  Example: PIN5 of Arabidopsis thaliana [Plants]
  Substrates: auxin
  Protein: PIN8 (Q9LFP6) - Auxin efflux carrier component 8 - Arabidopsis thaliana (Mouse-ear cress) - 10 TMS - Membrane / Multi-pass membrane protein

2.A.69.1.8  The auxin efflux carrier, AEC3 or PIN1, of 634 aas and 10 TMSs, plays a role in fruit development (Li et al. 2017).
  Example: AEC3 of Momordica charantia (bitter gourd)
  Substrates: auxin
  Protein: Q71T11 - Auxin efflux carrier component - Momordica charantia (Bitter gourd) - 10 TMS - Membrane / Multi-pass membrane protein

2.A.69.1.9  Pin1B of 554 aas and 10 TMSs in a 5 + 5 TMS arrangement with a large hydrophilic loop between the two hydroophobic halves. This auxin transporter, OsPIN1b, is a regulator of leaf inclination in rice (Oryza sativa L.) (Zhang et al. 2023).
  Example: Pin1B of Oryza sativa L.
  Substrates: auxin
  Protein: PIN1B (P0C0X5) - Probable auxin efflux carrier component 1b - Oryza sativa subsp. japonica (Rice) - 10 TMS - Membrane / Multi-pass membrane protein

2.A.69.2.1  AEC family member of 416 aas and 10 TMSs in a 5 + 5 TMS arrangement, with a large hydrophilic loop between the two repeat units.
  Example: AEC family member of Trypanosoma cruzi (E7LII7) [Amoebae]
  Substrates: auxin
  Protein: V5B7J7 - Transporter - Trypanosoma cruzi Dm28c - 10 TMS - Membrane / Multi-pass membrane protein

2.A.69.2.2  Poorly characterized transporter YBR287w. Deletion of the gene leads to poor growth on glucose-minimal medium at 15 degrees C in the FY 1679 genetic background, but is not involved in mating or sporulation (Dueñas et al. 1999).
  Example: YBR287w of Saccharomyces cerevisiae [Fungi]
  Protein: YBR287W (P38355) - Uncharacterized transporter YBR287W - Saccharomyces cerevisiae (strain ATCC 204508 / S288c) (Baker's yeast) - 10 TMS - Membrane / Multi-pass membrane protein
  PMIDs: 8091861, 7813418, 17322287, 14562106, 18407956
  Pfam: PF03547

2.A.69.2.3  Auxin efflux carrier family member
  Example: AEC homologue of Aspergillus flavus (B8MZ51) [Fungi]
  Substrates: auxin
  Protein: B8MZ51 - Auxin Efflux Carrier superfamily - Aspergillus flavus (strain ATCC 200026 / FGSC A1120 / NRRL 3357 / JCM 12722 / SRRC 167) - 10 TMS

2.A.69.2.4  AEC family member
  Example: AEC family member of Entamoeba histolytica (C4MAS5) [Amoeba]
  Substrates: auxin
  Protein: C4MAS5 - Auxin efflux carrier family protein, putative - Entamoeba histolytica - 11 TMS

2.A.69.2.5  Uncharacterized protein of 616 aas and 11 TMSs in a 5 + 6 arrangement
  Example: UP of Cyanidioschyzon merolae [Rhodophyta (red algae)]
  Protein: CYME_CMF138C (M1VB74) - Uncharacterized protein - Cyanidioschyzon merolae strain 10D - 9 TMS

2.A.69.2.6  Uncharacterized transporter, nonessential for growth or sporulation, YLR152c, of 576 aas and 10 TMSs (Watson 2001).
  Example: UP of Saccharomyces cerevisiae
  Protein: YLR152C (P54072) - Uncharacterized transporter YLR152C - Saccharomyces cerevisiae (strain ATCC 204508 / S288c) (Baker's yeast) - 10 TMS - Membrane / Multi-pass membrane protein

2.A.69.2.7  Uncharacterized protein of 442 aas and 10 TMSs in a 5 + 5 TMS arrangement.
  Example: UP of Citrus clementina
  Protein: V4S612 - Uncharacterized protein - Citrus clementina - 10 TMS

2.A.69.3.1  AEC homologue
  Example: AEC homologue of Streptomyces coelicolor [Actionobacteria]
  Substrates: auxin
  Protein: Q9AK33 - Putative transport integral membrane protein - Streptomyces coelicolor (strain ATCC BAA-471 / A3(2) / M145) - 10 TMS

2.A.69.3.2  Malate transporter (MleP) homologue
  Example: MleP homologue of Dickeya dadantii (E0SFK1) [γ-Proteobacteria]
  Substrates: malate(2-)
  Protein: E0SFK1 - Transporter - Dickeya dadantii (strain 3937) - 10 TMS
  Pfam: PF03547

2.A.69.3.3  Putative malonate transporter, MdcF Bacteria MdcF of Klebsiella pneumoniae
  Substrates: malonate ester
  Protein: O32715 - MdcF - Klebsiella pneumoniae - 10 TMS - Cell membrane / Multi-pass membrane protein
  PMIDs: 9208947
  Pfam: PF03547

2.A.69.3.4  Putative malonate transporter, MdcF
  Example: MdcF of Rhizobium meliloti [Bacteria]
  Substrates: malonate ester
  Protein: mdcF (P56949) - Putative malonate transporter - Rhizobium meliloti (strain 1021) (Ensifer meliloti) (Sinorhizobium meliloti) - 10 TMS - Cell membrane / Multi-pass membrane protein
  PMIDs: 10858449, 11481430, 11474104
  Pfam: PF03547

2.A.69.3.5  Uncharacterized transporter YfdV
  Example: YfdV of Escherichia coli O6:H1 [Bacteria]
  Protein: yfdV (P0AA50) - Uncharacterized transporter YfdV - Escherichia coli O6:H1 (strain CFT073 / ATCC 700928 / UPEC) - 10 TMS - Cell membrane / Multi-pass membrane protein
  PMIDs: 12471157
  Pfam: PF03547

2.A.69.3.6  Putative MdcF malonate transporter of 316 aas and 10 TMSs.
  Example: MdcF homologue of Rhizobium loti [Proteobacteria]
  Substrates: malonate ester
  Protein: Q98L58 - Probable mdcF malonate transporter - Rhizobium loti (strain MAFF303099) - 10 TMS

2.A.69.3.7  AEC family transporter, auxin efflux carrier, of 318 aas and 10 TMSs in a 5 + 5 TMS arrangement. The efflux mechanism of the substrate, indole 3-acetic acid, has been examined (Rai et al. 2021).
  Example: AEC of Bacillus licheniformis
  Substrates: indole-3-acetic acid, auxin
  Protein: QNU00032.1 - AEC family transporter - Bacillus licheniformis - 10 TMS

2.A.69.3.8  LYCHOS or GPR155 (GP155) or PGR22 of 870 aas and possibly 17 TMSs in a 15 + 2 TMS arrangement. The N-terminal 10 TMSs may consist of 2 repeats, each of 5 TMSs in a LSLSL (L = large; S = small peak of hydrophobicity). It may play a role in several types of cancer (Lee et al. 2022). GPR155 matches the first 10 TMSs (5 + 5 TMS arrangement). TMSs 6 - 10 are similar to the N-terminal half of the sodium bile transporter of the AsbT (SLC10) family. TMSs 11 - 17 are similar to GPCR proteins with 7 TMSs (Gyimesi and Hediger 2022). LYCHOS signals cholesterol sufficiency to mTORC1 (Shin et al. 2022). LYCHOS is a human hybrid of a plant-like PIN transporter and a GPCR (Bayly-Jones et al. 2024). Lysosomes play crucial roles in regulating eukaryotic metabolism and cell growth by acting as signalling platforms to sense and respond to changes in nutrient and energy availability. LYCHOS is a lysosomal transmembrane protein (10 + 7 TMSs) that functions as a cholesterol sensor, facilitating the cholesterol-dependent activation of the master protein kinase mechanistic target of rapamycin complex 1 (mTORC1). Bayly-Jones et al. 2024 determined several high-resolution cryo-EM structures of human LYCHOS, revealing a homodimeric transmembrane assembly of a transporter-like domain fused to a GPCR domain. The class B2-like GPCR domain is captured in the apo state and packs against the surface of the transporter-like domain, providing an unusual example of a GPCR as a domain in a larger transmembrane assembly. Cholesterol sensing is mediated by a conserved cholesterol-binding motif, positioned between the GPCR and transporter domains. The LYCHOS transporter-like domain is an orthologue of the plant PIN-FORMED (PIN) auxin transporter family, and has greater structural similarity to plant auxin transporters than to known human transporters. Activity assays support a model in which the LYCHOS transporter and GPCR domains coordinate to sense cholesterol and regulate mTORC1 activation (Bayly-Jones et al. 2024).
  Example: GPR155 of Homo sapiens
  Protein: GPR155 (Q7Z3F1) - Lysosomal cholesterol signaling protein - Homo sapiens (Human) - 16 TMS - Membrane / Multi-pass membrane protein

2.A.69.4.1  Putative membrane permease-like protein. May belong to the BART superfamily (297aas; 10TMS)
  Example: permease-like protein of Chlorobium luteolum (Q3B5D8) [Bacteria]
  Protein: Q3B5D8 - Permeases-like - pelodictyon luteolum (strain dsm 273) - 10 TMS - Cell inner membrane / Peripheral membrane protein / Cytoplasmic side
  Pfam: PF03547

2.A.69.4.2  Uncharacterized transporter MJ1031ArchaeaMJ1031 of Methanocaldococcus jannaschii
  Protein: MJ1031 (Q58437) - Uncharacterized transporter MJ1031 - Methanocaldococcus jannaschii (strain ATCC 43067 / DSM 2661 / JAL-1 / JCM 10045 / NBRC 100440) (Methanococcus jannaschii) - 10 TMS - Cell membrane / Multi-pass membrane protein
  PMIDs: 8688087
  Pfam: PF03547

2.A.69.4.3  Uncharacterized transporter MTH_1382
  Example: MTH_1382 of Methanothermobacter thermautotrophicus [Archaea]
  Protein: MTH_1382 (O27435) - Uncharacterized transporter MTH_1382 - Methanothermobacter thermautotrophicus (strain ATCC 29096 / DSM 1053 / JCM 10044 / NBRC 100330 / Delta H) (Methanobacterium thermoautotrophicum) - 10 TMS - Cell membrane / Multi-pass membrane protein
  PMIDs: 9371463
  Pfam: PF03547

2.A.69.4.4  AEC homologue
  Example: AEC homologue of Myxococcus xanthus [Proteobacteria]
  Substrates: auxin
  Protein: MXAN_RS03880 (Q1DE54) - Auxin efflux carrier family protein - Myxococcus xanthus (strain DK 1622) - 10 TMS

2.A.69.4.5  Malate permease, MleP (Labarre et al. 1996). Activated a few minutes after rehydration (Costantini et al. 2011).
  Example: MleP of Oenococcus (Leuconostoc) oeni [Firmicutes]
  Substrates: malate(2-)
  Protein: Q48797 - MleP - Oenococcus oeni (Leuconostoc oenos) - 10 TMS - Cell membrane / Multi-pass membrane protein
  PMIDs: 8919788, 8953720
  Pfam: PF03547

2.A.69.4.6  Putative auxin efflux carrier of 333 aas and 10 TMSs.
  Example: Auxin efflux carrier of Bifidobacterium longum
  Substrates: auxin
  Protein: D6ZY76 - Auxin Efflux Carrier - Bifidobacterium longum subsp. longum (strain JDM301) - 10 TMS

2.A.69.4.7  Uncharacterized protein of 308 aas and 10 TMSs (Hug et al. 2016).
  Example: UP of Candidatus Peribacter riflensis
  Protein: ALM13851 - ALM13851.1 hypothetical protein PeribacterD2_0046 - Candidatus Peribacter riflensis - 10 TMS

2.A.69.4.8  Uncharacterized protein of 388 aas and 10 TMSs in a 5 + 5 TMS arrangement.
  Example: UP of Entamoeba histolytica
  Protein: M7W0U8 - Uncharacterized protein - Entamoeba histolytica HM-3:IMSS - 9 TMS